Reaction: 2 nucleoside 5'-phosphate (MNXM737906) = Dinucleotide-Nucleic-Acid (MNXM741745) + H2O (WATER)
Not balanced or not checked.
Compounds:
- nucleoside 5'-phosphate (MNXM737906; chebi:16701), C5H9O6P*2, charge 0, SMILES [*][C@@H]1[C@H](O)[C@@H](COP(=O)(O)O)O[C@H]1[*]
- Dinucleotide-Nucleic-Acid (MNXM741745; seedM:cpd26971), C10H12O8P*6, charge -1, SMILES [*]OC[C@H]1O[C@@H]([*])[C@H]([*])[C@@H]1OP(=O)([O-])OC[C@H]1O[C@@H]([*])[C@H]([*])[C@@H]1O[*]
- H2O (WATER; mnx:WATER), H2O, charge 0, SMILES [H]O[H]

The same reaction in each source database:
- ModelSEED: H2O + Dinucleotide-Nucleic-Acid = 2 H+ + 2 Nucleoside-Monophosphates

Names: nucleotide pyrophosphatase; NUCLEOTIDE-PYROPHOSPHATASE-RXN.c; dinucleotide nucleotidohydrolase; nucleotide diphosphatase; nucleotide-sugar pyrophosphatase
EC numbers: 3.6.1.9 (nucleotide diphosphatase)
Source identifiers: ModelSEED rxn20467
MetaNetX MNXR175613
